EC 7.1.2.2: H+-transporting two-sector ATPase (BRENDA) (part 5 of 8)
Reaction: ATP + H2O + 4 H+[side 1] = ADP + phosphate + 4 H+[side 2]

Pulido, N.O.; Salcedo, G.; Perez-Hernandez, G.; Jose-Nunez, C.; Velazquez-Campoy, A.; Garcia-Hernandez, E. Energetic effects of magnesium in the recognition of adenosine nucleotides by the F1-ATPase beta subunit (2010), Biochemistry, 49, 5258-5268.
Organisms: Bacillus sp. PS3
Natural substrates and products: ADP + phosphate + H+/out <=> ATP + H2O + H+/in
Substrates and products: ADP + phosphate + H+/out <=> ATP + H2O + H+/in (nucleotide-induced conformational changes in beta subunits are considered to be the essential driving force for rotational catalysis in F1)
Metals and ions: Mg2+ (required, analysis of binding of F1 monomer to Mg2+-free and Mg2+-bound adenosine nucleotides using high-precision isothermal titration calorimetry, structural-energetic analysis suggests that Tbeta adopts a more closed conformation when it is bound to Mg-ATP than to ATP or Mg-ADP, in agreement with recently published NMR data, analysis of Mg2+ energetic effects for the free energy change of F1 catalytic sites, in the framework of bi- or tri-site binding models, overview)
Localisation: membrane
pH optimum: 8 (assay at)
Temperature optimum: 25 °C (assay at)
Cloning: expression of monomeric Tbeta in F1Fo enzyme-deficient Escherichia coli strain DK 8
Purification: recombinant monomeric Tbeta from F1Fo enzyme-deficient Escherichia coli strain DK 8 to homogeneity
Names used: F1-ATPase beta subunit; Tbeta

Hicks, D.B.; Liu, J.; Fujisawa, M.; Krulwich, T.A. F1F0-ATP synthases of alkaliphilic bacteria: lessons from their adaptations (2010), Biochim. Biophys. Acta, 1797, 1362-1377.
Organisms: Alkalihalobacillus clausii, Alkalihalobacillus clausii DSM 23117, Anoxybacillus flavithermus, Anoxybacillus flavithermus WK1, Bacillus amyloliquefaciens, Bacillus amyloliquefaciens FZB42, Bacillus anthracis, Bacillus anthracis Ames, Bacillus mycoides, Bacillus mycoides KBAB4, Bacillus pumilus, Bacillus pumilus SAFR-032, Bacillus sp. (in: Bacteria), Bacillus sp. (in: Bacteria) TA2.A1, Bacillus subtilis subsp. subtilis, Bacillus subtilis subsp. subtilis 168, Bacillus thuringiensis, Bacillus thuringiensis Al Hakam, Candidatus Desulforudis audaxviator, Candidatus Desulforudis audaxviator MP104C, Carboxydothermus hydrogenoformans, Carboxydothermus hydrogenoformans Z-2901 / DSM 6008, Desulforamulus reducens, Desulforamulus reducens MI-1, Exiguobacterium sibiricum, Exiguobacterium sibiricum 255-15, Geobacillus kaustophilus, Geobacillus thermodenitrificans, Geobacillus thermodenitrificans NG80-2, Halalkalibacterium halodurans, Halalkalibacterium halodurans C-125, Oceanobacillus iheyensis, Oceanobacillus iheyensis HTE83, Pelotomaculum thermopropionicum, Pelotomaculum thermopropionicum SI, Alkalihalophilus pseudofirmus, Alkalihalophilus pseudofirmus OF4, Bacillus licheniformis, Bacillus licheniformis ATCC 14580
Protein: atpZ (Q9EXJ9) (gene atpZ) [Alkalihalophilus pseudofirmus, Alkalihalophilus pseudofirmus OF4]; DSM 13 [Bacillus licheniformis, Bacillus licheniformis ATCC 14580]
Reaction and mechanism: ATP + H2O + 4 H+[side 1] = ADP + phosphate + 4 H+[side 2] (reaction mechanism, cytoplasmic pH homeostasis and the problem it creates for protonmotive force-driven ATP synthesis, adaptive mechanisms, comparison of alkaliphiles and neutralophiles, detailed overview) [Bacillus sp. (in: Bacteria), Bacillus licheniformis, Bacillus amyloliquefaciens, Bacillus pumilus, Bacillus mycoides, Bacillus thuringiensis, Halalkalibacterium halodurans, Anoxybacillus flavithermus, Carboxydothermus hydrogenoformans, Geobacillus thermodenitrificans, Bacillus anthracis, Alkalihalobacillus clausii, Oceanobacillus iheyensis, Geobacillus kaustophilus, Pelotomaculum thermopropionicum, Bacillus subtilis subsp. subtilis, Desulforamulus reducens, Alkalihalophilus pseudofirmus, Candidatus Desulforudis audaxviator, Exiguobacterium sibiricum]
Natural substrates and products: ATP + H2O + H+/in <=> ADP + phosphate + H+/out [Bacillus sp. (in: Bacteria), Bacillus licheniformis, Bacillus amyloliquefaciens, Bacillus pumilus, Bacillus mycoides, Bacillus thuringiensis, Halalkalibacterium halodurans, Anoxybacillus flavithermus, Carboxydothermus hydrogenoformans, Geobacillus thermodenitrificans, Bacillus anthracis, Alkalihalobacillus clausii, Oceanobacillus iheyensis, Geobacillus kaustophilus, Pelotomaculum thermopropionicum, Bacillus subtilis subsp. subtilis, Desulforamulus reducens, Alkalihalophilus pseudofirmus, Candidatus Desulforudis audaxviator, Exiguobacterium sibiricum, Bacillus sp. (in: Bacteria) TA2.A1, Bacillus anthracis Ames, Exiguobacterium sibiricum 255-15, Carboxydothermus hydrogenoformans Z-2901 / DSM 6008, Pelotomaculum thermopropionicum SI, Alkalihalophilus pseudofirmus OF4, Bacillus amyloliquefaciens FZB42, Bacillus pumilus SAFR-032, Oceanobacillus iheyensis HTE83, Candidatus Desulforudis audaxviator MP104C, Bacillus thuringiensis Al Hakam, Bacillus mycoides KBAB4, Desulforamulus reducens MI-1, Alkalihalobacillus clausii DSM 23117, Halalkalibacterium halodurans C-125, Anoxybacillus flavithermus WK1, Bacillus licheniformis ATCC 14580, Geobacillus thermodenitrificans NG80-2, Bacillus subtilis subsp. subtilis 168]
Substrates and products: ATP + H2O + H+/in <=> ADP + phosphate + H+/out (protonmotive force- or sodium motive force-dependent ATP synthesis by a rotary mechanism, overview) [Bacillus sp. (in: Bacteria), Bacillus licheniformis, Bacillus amyloliquefaciens, Bacillus pumilus, Bacillus mycoides, Bacillus thuringiensis, Halalkalibacterium halodurans, Anoxybacillus flavithermus, Carboxydothermus hydrogenoformans, Geobacillus thermodenitrificans, Bacillus anthracis, Alkalihalobacillus clausii, Oceanobacillus iheyensis, Geobacillus kaustophilus, Pelotomaculum thermopropionicum, Bacillus subtilis subsp. subtilis, Desulforamulus reducens, Alkalihalophilus pseudofirmus, Candidatus Desulforudis audaxviator, Exiguobacterium sibiricum, Bacillus sp. (in: Bacteria) TA2.A1, Bacillus anthracis Ames, Exiguobacterium sibiricum 255-15, Carboxydothermus hydrogenoformans Z-2901 / DSM 6008, Pelotomaculum thermopropionicum SI, Alkalihalophilus pseudofirmus OF4, Bacillus amyloliquefaciens FZB42, Bacillus pumilus SAFR-032, Oceanobacillus iheyensis HTE83, Candidatus Desulforudis audaxviator MP104C, Bacillus thuringiensis Al Hakam, Bacillus mycoides KBAB4, Desulforamulus reducens MI-1, Alkalihalobacillus clausii DSM 23117, Halalkalibacterium halodurans C-125, Anoxybacillus flavithermus WK1, Bacillus licheniformis ATCC 14580, Geobacillus thermodenitrificans NG80-2, Bacillus subtilis subsp. subtilis 168]
Metals and ions: Mg2+ (required) [Bacillus sp. (in: Bacteria), Bacillus licheniformis, Bacillus amyloliquefaciens, Bacillus pumilus, Bacillus mycoides, Bacillus thuringiensis, Halalkalibacterium halodurans, Anoxybacillus flavithermus, Carboxydothermus hydrogenoformans, Geobacillus thermodenitrificans, Bacillus anthracis, Alkalihalobacillus clausii, Oceanobacillus iheyensis, Geobacillus kaustophilus, Pelotomaculum thermopropionicum, Bacillus subtilis subsp. subtilis, Desulforamulus reducens, Alkalihalophilus pseudofirmus, Candidatus Desulforudis audaxviator, Exiguobacterium sibiricum]
Function: evolution (ATP synthases of alkaliphilic bacteria and, in particular, those that successfully overcome the bioenergetic challenges of achieving robust H+-coupled ATP synthesis at external pH values of over 10. ATP synthesis in alkaliphiles depends upon alkaliphile-specific adaptations of the ATP synthase and there is also evidence for alkaliphile-specific adaptations of respiratory chain components. The protonmotive force is lowered at a very high pH by the need to maintain a cytoplasmic pH well below the pH outside, which results in an energetically adverse pH gradient, overview) [Bacillus sp. (in: Bacteria), Bacillus licheniformis, Bacillus amyloliquefaciens, Bacillus pumilus, Bacillus mycoides, Bacillus thuringiensis, Halalkalibacterium halodurans, Anoxybacillus flavithermus, Carboxydothermus hydrogenoformans, Geobacillus thermodenitrificans, Bacillus anthracis, Alkalihalobacillus clausii, Oceanobacillus iheyensis, Geobacillus kaustophilus, Pelotomaculum thermopropionicum, Bacillus subtilis subsp. subtilis, Desulforamulus reducens, Alkalihalophilus pseudofirmus, Candidatus Desulforudis audaxviator, Exiguobacterium sibiricum]
Localisation: membrane [Bacillus sp. (in: Bacteria), Bacillus licheniformis, Bacillus amyloliquefaciens, Bacillus pumilus, Bacillus mycoides, Bacillus thuringiensis, Halalkalibacterium halodurans, Anoxybacillus flavithermus, Carboxydothermus hydrogenoformans, Geobacillus thermodenitrificans, Bacillus anthracis, Alkalihalobacillus clausii, Oceanobacillus iheyensis, Geobacillus kaustophilus, Pelotomaculum thermopropionicum, Bacillus subtilis subsp. subtilis, Desulforamulus reducens, Alkalihalophilus pseudofirmus, Candidatus Desulforudis audaxviator, Exiguobacterium sibiricum]
Variants: polar deletion of atpI, atpZ or a double atpIZ deletion result in a defect in nonfermentative growth at pH 7.5 that is especially pronounced at suboptimal Mg2+ concentration [Alkalihalophilus pseudofirmus]
Subunits: subunit organisation model, overview [Bacillus sp. (in: Bacteria), Bacillus licheniformis, Bacillus amyloliquefaciens, Bacillus pumilus, Bacillus mycoides, Bacillus thuringiensis, Halalkalibacterium halodurans, Anoxybacillus flavithermus, Carboxydothermus hydrogenoformans, Geobacillus thermodenitrificans, Bacillus anthracis, Alkalihalobacillus clausii, Oceanobacillus iheyensis, Geobacillus kaustophilus, Pelotomaculum thermopropionicum, Bacillus subtilis subsp. subtilis, Desulforamulus reducens, Alkalihalophilus pseudofirmus, Candidatus Desulforudis audaxviator, Exiguobacterium sibiricum]
Cloning: gene atpZ, encoded in the atp operon, sequence comparison, overview [Alkalihalophilus pseudofirmus]; sequence comparison, overview [Bacillus sp. (in: Bacteria), Bacillus licheniformis, Halalkalibacterium halodurans, Alkalihalobacillus clausii, Oceanobacillus iheyensis, Geobacillus kaustophilus, Bacillus subtilis subsp. subtilis]
Names used: AtpZ [Alkalihalophilus pseudofirmus]; F1F0-ATP synthase [Geobacillus thermodenitrificans, Desulforamulus reducens]; F1FO-ATP synthase [Bacillus sp. (in: Bacteria), Bacillus licheniformis, Bacillus amyloliquefaciens, Bacillus pumilus, Bacillus mycoides, Bacillus thuringiensis, Halalkalibacterium halodurans, Anoxybacillus flavithermus, Carboxydothermus hydrogenoformans, Bacillus anthracis, Alkalihalobacillus clausii, Oceanobacillus iheyensis, Geobacillus kaustophilus, Pelotomaculum thermopropionicum, Bacillus subtilis subsp. subtilis, Alkalihalophilus pseudofirmus, Candidatus Desulforudis audaxviator, Exiguobacterium sibiricum]

Hossain, M.D.; Furuike, S.; Onoue, Y.; Adachi, K.; Yoshida, M.; Kinosita, K. Stimulation of F1-ATPase activity by sodium dodecyl sulfate (2010), Biochim. Biophys. Acta, 1797, 435-442.
Organisms: Bacillus sp. PS3
Natural substrates and products: ATP + H2O + H+/in <=> ADP + phosphate + H+/out
Substrates and products: ATP + H2O + H+/in <=> ADP + phosphate + H+/out (ATP binding is rate limiting at a concentration below 0.002 mM)
Metals and ions: Mg2+ (required)
Inhibitors (-): MgADP- (the enzyme is inhibited by tightly binding MgADP- and the inhibited fraction accumulates gradually until a steady state is reached that represents a dynamic equilibrium between active and MgADP-inhibited forms); Sodium dodecyl sulfate
pH optimum: 8 (assay at)
Temperature optimum: 22 °C (assay at room temperature)
Cloning: expression of His-tagged F1-ATPase in Escherichia coli strain Bl21(DE3)
Purification: recombinant His-tagged F1-ATPase from Escherichia coli strain Bl21(DE3) by nickel affinity chromatography and gel filtration
Names used: F1-ATPase

Kim, M.; Song, E. Iron transport by proteoliposomes containing mitochondrial F1Fo ATP synthase isolated from rat heart (2010), Biochimie, 92, 333-342.
Organisms: Rattus norvegicus
Protein: male sprague-dawley rats
Natural substrates and products: ATP + H2O + Fe2+/in -> ADP + phosphate + Fe2+/out (the enzyme transports Fe2+ and contributes to the iron uptake into rat heart. The activity of ATPase and ATP synthase may be associated with iron uptake in a different manner, probably via antiport of H+); ATP + H2O + H+/in <=> ADP + phosphate + H+/out
Substrates and products: the enzyme also performs slight transport of common divalent and trivalent metal ions such as Mg2+, Ca2+, Mn2+, Zn2+, Cu2+, Fe3+, and Al3+
Metals and ions: Ca2+ (inhibits Fe2+ uptake by the enzyme by 25%, and the ATPase activity); Cu2+ (inhibits Fe2+ uptake by the enzyme by 56%, and the ATPase activity); Mg2+ (required for ATPase/ATP synthase activity, stimulates Fe2+ uptake activity); phosphate (phosphate in the medium exerts an opposite effect on iron uptake depending on the type of adenosine nucleotide, which is suppressed with ATP, but enhanced with ADP. Mn2+ does not affect the Fe2+ uptake); Zn2+ (inhibits Fe2+ uptake by the enzyme by 29%, and the ATPase activity slightly)
Inhibitors (-): AMP-PCP; m-chlorophenylhydrazone; no inhibition of Fe2+ uptake and ATPase activity by ouabain at 0.1 mM, and by ATP at 1 mM; oligomycin (a specific inhibitor of F1Fo ATP synthase, severely blocks transport of iron); phosphate (phosphate in the medium exerted an opposite effect on iron uptake depending on the type of adenosine nucleotide, which is suppressed with ATP, but enhanced with ADP); piceatanol (an F1 inhibitor, also inhibits Fe2+ uptake); quercetin (an F1 inhibitor, also inhibits Fe2+ uptake); resveratrol (an F1 inhibitor, also inhibits Fe2+ uptake)
Function: physiological function (role of the F1Fo ATP synthase in iron transport, and involvement of proton-coupled transport associated with the cgamma subunit)
Localisation: mitochondrial membrane
Source tissue: heart
pH optimum: 8 (assay at)
Temperature optimum: 37 °C (optimum for Fe2+ uptake and ATPase activity)
Temperature range: 50 °C (activity range for Fe2+ uptake and ATPase activity)
Purification: native enzyme from mitochondria
Renaturation: reconstitution of the purified enzyme in proteoliposomes
Names used: F1Fo ATP synthase

Blbulyan, S.; Avagyan, A.; Poladyan, A.; Trchounian, A. Role of Escherichia coli different hydrogenases in H+ efflux and the FOF1-ATPase activity during glycerol fermentation at different pH (2010), Biosci. Rep., 31, 179-184.
Organisms: Escherichia coli, Escherichia coli BW25113
Natural substrates and products: ATP + H2O + H+/in <=> ADP + phosphate + H+/out [Escherichia coli, Escherichia coli BW25113]
Metals and ions: no stimulation of ATPase activity by K+ [Escherichia coli]
Inhibitors (-): N,N'-dicyclohexylcarbodiimide (a nonspecific FOF1-ATPase inhibitor, inhibits ATPase activity and also other membrane mechanisms involved in H+ translocation, in a pH-dependent manner in hya mutants, overview) [Escherichia coli]
Localisation: membrane [Escherichia coli]
pH optimum: 7.5 (assay at) [Escherichia coli]
pH range: 5.5-7.5 (at pH 7.5 H+ efflux is stimulated in fhlA mutant, with defective transcriptional activator of Hyd-3 or Hyd-4, and lowered in hyaB or hybC mutants, with defective Hyd-1 or Hyd-2. At pH 5.5 H+ efflux in wild-type cells is lowered compared with that at pH 7.5, but is increased in fhlA mutant and absent in hyaB/hybC mutant, overview) [Escherichia coli]
Names used: FoF1-ATPase [Escherichia coli]

Vardanyan, Z.; Trchounian, A. The effects of copper (II) ions on Enterococcus hirae cell growth and the proton-translocating FoF1 ATPase activity (2010), Cell Biochem. Biophys., 57, 19-26.
Organisms: Enterococcus hirae, Enterococcus hirae ATCC 9790
Natural substrates and products: ADP + phosphate + H+/out -> ATP + H2O + H+/in [Enterococcus hirae, Enterococcus hirae ATCC 9790]
Cofactors: ATP [Enterococcus hirae]
Metals and ions: Mg2+ (required) [Enterococcus hirae]; the enzyme activity is not affected by Ni2+ at 1 mM [Enterococcus hirae]
Inhibitors (-): Cu2+ (Cu2+ affects the FoF1 ATPase directly, inhibits the enzyme, causes conformational changes in the FoF1 ATPase complex, and thereby affects growth of wild-type strain ATCC9790 and of atpD mutant strain MS116, overview) [Enterococcus hirae]
Function: the atpD mutant strain MS116 expresses the FoF1 ATPase to the level as wild-type one, but it has significantly lowered H+ efflux and ATPase activity, overview [Enterococcus hirae]
Localisation: membrane [Enterococcus hirae]
Source tissue: cell culture (Enterococcus hirae grows well under anaerobic conditions at alkaline pH 8.0) [Enterococcus hirae]
pH optimum: 8 (assay at) [Enterococcus hirae]
Temperature optimum: 37 °C (assay at) [Enterococcus hirae]
Names used: FoF1 ATPase [Enterococcus hirae]

Notari, L.; Arakaki, N.; Mueller, D.; Meier, S.; Amaral, J.; Becerra, S.P. Pigment epithelium-derived factor binds to cell-surface F1-ATP synthase (2010), FEBS J., 277, 2192-2205.
Organisms: Bos taurus, Saccharomyces cerevisiae
Natural substrates and products: ATP + H2O + H+/in <=> ADP + phosphate + H+/out [Saccharomyces cerevisiae, Bos taurus]; F1-ATP synthase beta-subunit binds specifically to the human pigment epithelium-derived factor and acts as a cell-surface receptor in retinal cells. PEDF is a ligand for endothelial cell-surface F1Fo-ATP synthase [Saccharomyces cerevisiae]; F1-ATP synthase beta-subunit binds to the pigment epithelium-derived factor and acts as a cell-surface receptor in retinal cells. PEDF is a ligand for endothelial cell-surface F1Fo-ATP synthase [Bos taurus]
Metals and ions: Mg2+ (required) [Saccharomyces cerevisiae, Bos taurus]
Inhibitors (-): angiostatin [Bos taurus]; angiostatin (competes with pigment epithelium-derived factor) [Saccharomyces cerevisiae]; pigment epithelium-derived factor [Bos taurus]; pigment epithelium-derived factor (competes with angiostatin. Human PEDF significantly reduces the amount of extracellular ATP produced by endothelial cells, in agreement with direct interactions between cell-surface ATP synthase and PEDF, 53% inhibition at 10 nM) [Saccharomyces cerevisiae]
KM: binding kinetics of pigment epithelium-derived factor to cell surface F1-ATP synthase, overview [Saccharomyces cerevisiae]
Function: pigment epithelium-derived factor-mediated inhibition of ATP synthase may form part of the biochemical mechanisms by which PEDF exerts its antiangiogenic activity [Saccharomyces cerevisiae, Bos taurus]
Localisation: cell surface [Saccharomyces cerevisiae, Bos taurus]; plasma membrane [Saccharomyces cerevisiae, Bos taurus]
Source tissue: endothelial cell [Saccharomyces cerevisiae]; retina [Bos taurus]
Variants: human pigment epithelium-derived factor is immobilized on the surface of a CM5 sensor chip revealing binding response units for the yeast F1-ATPase showing specific, reversible and concentration-response binding of F1 to PEDF [Saccharomyces cerevisiae]
Subunits: x * 60000, F1-ATP synthase beta-subunit, SDS-PAGE [Saccharomyces cerevisiae, Bos taurus]
Molecular weight: 60000 Da (x * 60000, F1-ATP synthase beta-subunit, SDS-PAGE) [Saccharomyces cerevisiae, Bos taurus]; 360000 Da (purified F1-ATP synthase, gel filtration) [Saccharomyces cerevisiae]
Names used: F1-ATP synthase [Saccharomyces cerevisiae, Bos taurus]

Iko, Y.; Tabata, K.V.; Sakakihara, S.; Nakashima, T.; Noji, H. Acceleration of the ATP-binding rate of F1-ATPase by forcible forward rotation (2009), FEBS Lett., 583, 3187-3191.
Organisms: Bacillus sp. PS3
Natural substrates and products: ATP + H2O + H+/in <=> ADP + phosphate + H+/out
Substrates and products: ATP + H2O + H+/in <=> ADP + phosphate + H+/out (F1-ATPase is a reversible ATP-driven rotary motor protein. When its rotary shaft is reversely rotated, F1 produces ATP against the chemical potential of ATP hydrolysis, suggesting that F1 modulates the rate constants and equilibriums of catalytic reaction steps depending on the rotary angle of the shaft)
Metals and ions: Mg2+ (required)
Activators (+): ATP-binding rate of F1 increases upon the forward rotation of the rotor, and its binding affinity to ATP is enhanced by rotation
Inhibitors (-): ADP (competitive to ATP)
Ki: inhibition kinetics, overview; 0.0255 mM for ADP (pH 7.0, 23°C, versus ATP)
KM: reaction kinetics, overview; 0.00104 mM for ATP (pH 7.0, 23°C)
kcat: 5.34 s-1 for ATP (pH 7.0, 23°C)
Localisation: membrane
pH optimum: 7 (assay at)
Temperature optimum: 23 °C (assay at)
Names used: F1; F1-ATPase

Giorgio, V.; Bisetto, E.; Franca, R.; Harris, D.A.; Passamonti, S.; Lippe, G. The ectopic FoF1 ATP synthase of rat liver is modulated in acute cholestasis by the inhibitor protein IF1 (2010), J. Bioenerg. Biomembr., 42, 117-123.
Organisms: Rattus norvegicus
Natural substrates and products: ADP + phosphate + H+/out -> ATP + H2O + H+/in
Cofactors: ATP
Inhibitors (-): inhibitor protein IF1 (F1 in mitochondria is associated with a small regulatory protein, IF1, which inhibits its ATPase activity and the ecto-FOF1 activity, overview)
Function: physiological function (the aurovertin B-sensitive ATPase activity of ecto-FOF1 is markedly inhibited in cholestatic rats, to about 45% of that from control rats)
Localisation: mitochondrion (mitochondrial FOF1 ATP synthase); plasma membrane (ectopic FOF1 ATP synthase complexes)
Source tissue: liver
pH optimum: 7 (assay at)
Temperature optimum: 37 °C (assay at)
Purification: native enzymes from plasma membranes and mitochondria, solubilization by Triton X-100
Names used: ectopic FoF1 ATP synthase; mitochondrial FOF1 ATP synthase

Kabaleeswaran, V.; Shen, H.; Symersky, J.; Walker, J.E.; Leslie, A.G.; Mueller, D.M. Asymmetric structure of the yeast F1 ATPase in the absence of bound nucleotides (2009), J. Biol. Chem., 284, 10546-10551.
Organisms: Saccharomyces cerevisiae
Protein: ATP1 (P07251)
Natural substrates and products: ATP + H2O + H+/in <=> ADP + phosphate + H+/out
Substrates and products: electron density at the catalytic sites of F1 ATPase in the absence of nucleotides, overview
Metals and ions: Mg2+ (required)
Localisation: membrane
Subunits: structure analysis, overview
Crystal structure: purified native nucleotide-free F1 ATPase, enzyme in 0.25 M sucrose, 0.2 M NaCl, 0.05 M Tris-Cl, 1mM EDTA, 2 mM sodium diphosphate, pH 8.0, 0.5 mM phenylmethylsulfonyl fluoride, crystallization buffer with PEG 6000 concentration 6.25% and 2 mM Na diphosphate replacing the nucleotides, X-ray diffraction structure determination and analysis at 3.6 A resolution, molecular replacement
Purification: native enzyme by gel filtration
Names used: F1 ATPase

Iino, R.; Hasegawa, R.; Tabata, K.V.; Noji, H. Mechanism of inhibition by C-terminal alpha-helices of the epsilon subunit of Escherichia coli FoF1-ATP synthase (2009), J. Biol. Chem., 284, 17457-17464.
Organisms: Escherichia coli
Reaction and mechanism: ATP + H2O + 4 H+[side 1] = ADP + phosphate + 4 H+[side 2] (model of mechanochemical coupling, overview)
Natural substrates and products: ATP + H2O + H+/in <=> ADP + phosphate + H+/out
Substrates and products: ATP + H2O + H+/in <=> ADP + phosphate + H+/out (the epsilon subunit of FoF1-ATP synthase inhibits the FoF1 ATP hydrolysis activity. The rate-limiting step in ATP synthesis is unaltered by the C-terminal domain of epsilon)
Metals and ions: Mg2+ (required)
Inhibitors (-): the epsilon subunit of FoF1-ATP synthase inhibits the FoF1 ATP hydrolysis activity. The inhibitory effect is modulated by the conformation of the C-terminal alpha-helices of epsilon, and the extended but not hairpin-folded state is responsible for inhibition
KM: kinetics, wild-type and mutant enzymes, overview; 0.025 mM for ADP (recombinant subunit epsilon mutant EF1Fo, pH 7.5-8.8, temperature not specified in the publication); 0.052 mM for ATP (recombinant subunit epsilon mutant EF1Fo, pH 7.5-8.8, temperature not specified in the publication); 0.078 mM for ATP (recombinant wild-type F1Fo, pH 7.5-8.8, temperature not specified in the publication); 0.1 mM for ADP (recombinant wild-type F1Fo, pH 7.5-8.8, temperature not specified in the publication); 3.2 mM for phosphate (recombinant subunit epsilon mutant EF1Fo, pH 7.5-8.8, temperature not specified in the publication); 4.2 mM for phosphate (recombinant wild-type F1Fo, pH 7.5-8.8, temperature not specified in the publication)
kcat: 16 s-1 for ADP (recombinant wild-type F1Fo, pH 7.5-8.8, temperature not specified in the publication); 20 s-1 for phosphate (recombinant wild-type F1Fo, pH 7.5-8.8, temperature not specified in the publication); 55 s-1 for ADP (recombinant subunit epsilon mutant EF1Fo, pH 7.5-8.8, temperature not specified in the publication); 66 s-1 for phosphate (recombinant subunit epsilon mutant EF1Fo, pH 7.5-8.8, temperature not specified in the publication); 285 s-1 for ATP (recombinant wild-type F1Fo, pH 7.5-8.8, temperature not specified in the publication); 539 s-1 for ATP (recombinant subunit epsilon mutant EF1Fo, pH 7.5-8.8, temperature not specified in the publication)
kcat/KM: 4.8 mM-1 s-1 for phosphate (recombinant wild-type F1Fo, pH 7.5-8.8, temperature not specified in the publication); 21 mM-1 s-1 for phosphate (recombinant subunit epsilon mutant EF1Fo, pH 7.5-8.8, temperature not specified in the publication); 160 mM-1 s-1 for ADP (recombinant wild-type F1Fo, pH 7.5-8.8, temperature not specified in the publication); 2200 mM-1 s-1 for ADP (recombinant subunit epsilon mutant EF1Fo, pH 7.5-8.8, temperature not specified in the publication); 3800 mM-1 s-1 for ATP (recombinant wild-type F1Fo, pH 7.5-8.8, temperature not specified in the publication); 10000 mM-1 s-1 for ATP (recombinant subunit epsilon mutant EF1Fo, pH 7.5-8.8, temperature not specified in the publication)
Specific activity: measurement of ATP synthesis driven by acid-base transition and the K+-valinomycin diffusion potential, wild-type and mutant enzymes, overview
Function: physiological function (FoF1-ATP synthase is an enzyme that is responsible for ATP synthesis during oxidative phosphorylation and photosynthesis. FoF1 is a complex of two rotary motors F1 and Fo, and the ATP synthesis/hydrolysis reaction that is reversibly catalyzed by F1 is coupled with proton transport across membrane-embedded Fo)
Localisation: membrane
Variants: generation of a EFoF1 mutant lacking the C-terminal domain of the epsilon subunit, the mutant shows severalfold lower turnover numbers and higher Michaelis constants compared to the wild-type enzyme in ATP synthesis driven by acid-base transition, overview. The dependence of the activities of FoF1 wild-type and FoF1 DELTAepsilon on various combinations of DELTApH and DELTAPsi is similar
Subunits: the epsilon subunit has a molecular mass of 14 kDa and a two-domain structure consisting of an N-terminal 10-stranded beta-sandwich and two C-terminal alpha-helices; multimer (subunit composition of bacterial F1 and Fo is alpha3beta3gammadeltaepsilon and ab2c10-15, respectively, and the gammaepsilonc10-15 complex rotates against the alpha3beta3deltaab2 complex in FoF1. The epsilon subunit has a molecular mass of 14 kDa and a two-domain structure consisting of an N-terminal 10-stranded beta-sandwich and two C-terminal alpha-helices)
pH optimum: 7.5 (ATP hydrolysis activity assay at); 7.5-8.8 (ATP synthesis activity assay at)
Cloning: expression of wild-type FoF1 and subunit epsilon mutant EFoF1 in Escherichia coli strain RA1
Purification: recombinant wild-type enzyme and subunit epsilon mutant EFoF1 from Escherichia coli strain RA1
Renaturation: reconstitution of purified recombinant mutant EFoF1 into liposomes using L-alpha-phosphatidylcholine from soybean suspended in 10 mM HEPES-NaOH, 5 mM MgSO4, and 1 mM KCl, pH 7.5
Names used: FoF1-ATP synthase

Vollmar, M.; Schlieper, D.; Winn, M.; Buechner, C.; Groth, G. Structure of the c14 rotor ring of the proton translocating chloroplast ATP synthase (2009), J. Biol. Chem., 284, 18228-18235.
Organisms: Spinacia oleracea
Protein: atpH (P69447)
Natural substrates and products: ATP + H2O + H+/in <=> ADP + phosphate + H+/out
Substrates and products: upon deprotonation, the conformation of Glu61 is changed to another rotamer and becomes fully exposed to the periphery of the ring. Reprotonation of Glu61 by a conserved arginine in the adjacent alpha subunit returns the carboxylate to its initial conformation, structure of putative proton-binding site at the conserved carboxylate Glu61, structure comparison, modelling, overview
Localisation: chloroplast; thylakoid membrane
Source tissue: leaf
Subunits: structure of the c14 rotor ring of the proton translocating chloroplast ATP synthase, overview
Crystal structure: purified native chloroplast enzyme, hanging drop vapour diffusion method, 0.002 ml protein solution containing 10 mg/ml protein is mixed at 15°C with 0.002 ml crystallization buffer containing 30% v/v PEG 400, 100 mM sodium acetate, pH 4.6, 100 mM cadmium chloride, and 100 mM lithium chloride, and 1 mM ADP to stabilize the F1F0 complex, X-ray diffraction structure determination and analysis at 3.8-4.0 A resolution
Purification: native enzyme from thylakoid membranes by ammonium sulfate fractionation, sucrose density centrifugation, and anion exchange chromatography
Names used: chloroplast ATP synthase; proton translocating chloroplast ATP synthase

Enoki, S.; Watanabe, R.; Iino, R.; Noji, H. Single-molecule study on the temperature-sensitive reaction of F1-ATPase with a hybrid F1 carrying a single beta(E190D) (2009), J. Biol. Chem., 284, 23169-23176.
Organisms: Bacillus sp. PS3
Natural substrates and products: ATP + H2O + H+/in <=> ADP + phosphate + H+/out
Substrates and products: ATP + H2O + H+/in <=> ADP + phosphate + H+/out (the temperature-sensitive reaction is a structural rearrangement of beta subunit before or after ATP binding, overview)
Metals and ions: Mg2+ (required)
Function: physiological function (F1-ATPase is a rotary molecular motor in which the gamma-subunit rotates against the alpha3beta3 cylinder. The unitary gamma-rotation is a 120° step comprising 80° and 40° substeps, each of these initiated by ATP binding and ADP release and by ATP hydrolysis and inorganic phosphate release, respectively)
Localisation: membrane
Variants: alphaC193S/gammaS108C/I211C (site-directed mutagenesis); betaE190D (site-directed mutagenesis, mutation of the beta subunit of F1 mutant alphaC193S/gammaS108C/I211C, the mutant shows a clear pause of the temperature-sensitive reaction below 18°C, the catalytic state of the temperature-sensitive reaction in rotation of the hybrid F1, carrying a single copy of betaE190D is observed at 18°C)
pH optimum: 8 (assay at)
Temperature optimum: 22 °C (assay at room temperature)
Temperature range: highly temperature-sensitive reaction step of F1-ATPase from thermophilic Bacillus PS3 below 9°C as an intervening pause before the 80° substep at the same angle for ATP binding and ADP release. Temperature dependence of the rotation in wild-type and mutant enzymes, overview
Names used: F1-ATPase

Mnatsakanyan, N.; Hook, J.A.; Quisenberry, L.; Weber, J. ATP synthase with its gamma subunit reduced to the N-terminal helix can still catalyze ATP synthesis (2009), J. Biol. Chem., 284, 26519-26525.
Organisms: Bacillus sp. PS3
Reaction and mechanism: ATP + H2O + 4 H+[side 1] = ADP + phosphate + 4 H+[side 2] (ATP synthase uses a unique rotary mechanism to couple ATP synthesis and hydrolysis to transmembrane proton translocation. As part of the synthesis mechanism, the torque of the rotor has to be converted into conformational rearrangements of the catalytic binding sites on the stator to allow synthesis and release of ATP. The gamma subunit of the rotor plays a central role in the energy conversion. The N-terminal helix alone is able to fulfill the function of full-length gamma in ATP synthesis as long as it connects to the rest of the rotor. This connection can occur via the epsilon subunit. No direct contact between epsilon and the gamma ring seems to be required. The epsilon subunit of the rotor exists in two different conformations during ATP synthesis and ATP hydrolysis. Reaction mechanism, overview)
Natural substrates and products: ATP + H2O + H+/in <=> ADP + phosphate + H+/out
Metals and ions: Mg2+ (required)
Localisation: membrane
pH optimum: 7.5 (assay at)
Temperature optimum: 42 °C (assay at)
Cloning: expression in enzyme-deficient Escherichia coli mutant strain DK8
Purification: recombinant F1Fo-ATP synthase in membrane vesicles from enzyme-deficient Escherichia coli mutant strain DK8
Names used: ATP synthase; F1Fo; F1FO-ATP synthase